Transcription factor: NR1D1 (nuclear receptor subfamily 1 group D member 1)
Species: Homo sapiens
Database: TRRUST v2
Content: regulatory links found by sentence-based text mining and checked by hand

Repressed targets (1):
- BMAL1 (basic helix-loop-helix ARNT like 1): PMID 21881539
